Relations of Homo sapiens ANXA7 in Comparative Toxicogenomics Database, through Pathway Commons

ANXA7 is affected by (+)-catechin [PMID 24763279]; 4,4'-sulfonyldiphenol [PMID 31945527, 34186270]; Bisphenol B [PMID 34186270]; CH-223191 [PMID 28655636]; benzatropine [PMID 34122009]; bisphenol A [PMID 28641223, 30903817, 34186270, 37567409]; bisphenol F [PMID 34186270]; cadmium atom [PMID 35301059]; copper(II) sulfate [PMID 19549813]; crocidolite asbestos [PMID 29553831]; deguelin [PMID 33512557]; disodium selenite [PMID 18175754]; ivermectin [PMID 32959892]; ozone [PMID 35430440]; paracetamol [PMID 22230336]; picoxystrobin [PMID 33512557]; quartz [PMID 27917503]; ribonucleotide; silicon dioxide [PMID 23806026, 27917503]; valproic acid [PMID 23179753]; vorinostat [PMID 20543569].